MNXR196968: reaction in the MetaNetX namespace

Reaction: S-adenosyl-L-homocysteine + bikaverin = S-adenosyl-L-methionine + 6-hydroxy-7,10-diketo-3-O-methyl-pre-bikaverin
Mass and charge balanced.
Compounds:
- S-adenosyl-L-homocysteine (MNXM1102167; chebi:57856), C14H20N6O5S, charge 0, SMILES NC1=NC=NC2=C1N=CN2[C@@H]1O[C@H](CSCC[C@H]([NH3+])C(=O)[O-])[C@@H](O)[C@H]1O
- bikaverin (MNXM44271; chebi:3096), C20H14O8, charge 0, SMILES COC1=CC(C)=C2C(=O)C3=C(O)C4=C(C(=O)C(OC)=CC4=O)C(O)=C3OC2=C1
- S-adenosyl-L-methionine (MNXM1363767; chebi:59789), C15H23N6O5S, charge 1, SMILES C[S+](CC[C@H]([NH3+])C(=O)[O-])C[C@H]1O[C@@H](N2C=NC3=C2N=CN=C3N)[C@H](O)[C@@H]1O
- 6-hydroxy-7,10-diketo-3-O-methyl-pre-bikaverin (MNXM1368599; seedM:cpd34157), C19H11O8, charge -1, SMILES COC1=CC(C)=C2C(=O)C3=C(O)C4=C(C(=O)C(=O)[CH-]C4=O)C(O)=C3OC2=C1

The same reaction in each source database:
- ModelSEED rxn47302: S-Adenosyl-L-methionine + 6-hydroxy-7,10-diketo-3-O-methyl-pre-bikaverin = S-Adenosyl-homocysteine + Bikaverin
